COL8A2 (collagen, type VIII, alpha 2)
Signalling relations curated in SPIKE. Organism: Homo sapiens.

Interacts with: COL8A1 (IP) [PMID 16713569]